Regulated entity: M1_polarization
Type: phenotype
Organism: Homo sapiens
Identifier: SIGNOR-PH54

Curated causal relations that act on it:
- IRF5 (Interferon regulatory factor 5) up-regulates M1_polarization (phenotype) (indirect).
  Evidence (PMID 22378047; Homo sapiens): IL-4-induced c-Myc activity controls a subset of M2-associated genes. IL-4 also induces the M2-polarizing JMJD3-IRF4 axis to inhibit IRF5-mediated M1 polarization.
- NfKb-p65/p50 (complex: NFKB1, RELA) up-regulates M1_polarization (phenotype) (indirect).
  Evidence (PMID 30060484; Homo sapiens): The bacterial endotoxin LPS is a known agonist of TLR2 that activates the expression of proinflammatory cytokines and the phosphorylation of MAPKs and NFκB [49]. In addition, the activation of the MAPK and NFκB signaling cascades drive inflammation and macrophage polarization.
- SLC11A1 (Natural resistance-associated macrophage protein 1) up-regulates M1_polarization (phenotype) (indirect).
  Evidence (PMID 11909746; Homo sapiens): Functional studies in Nramp1 transfected macrophages have demonstrated that the Nramp1 protein plays a vital role in early macrophage activation [10,29,30]. Nramp1 is constitutively expressed in macrophage cell lines of the myeloid lineage (isolated peritoneal, splenic, and liver resident macrophages), and can be induced by treatment of macrophages with IFN-γ, or IFN-γ plus lipopolysaccharide (LPS)
- STAT1 (Signal transducer and activator of transcription 1-alpha/beta) up-regulates M1_polarization (phenotype) (indirect).
  Evidence (PMID 19029990; Homo sapiens): STAT1 binds as a homodimer to cis elements known as gammaactivated sequences in the promoters of the genes encoding NOS2, the MHC class II transactivator (CIITA) and IL-12, among others.
- STAT5A (Signal transducer and activator of transcription 5A) up-regulates M1_polarization (phenotype) (indirect).
  Evidence (PMID 22025054; Homo sapiens): The activation of receptors for both GM-CSF and IFN-g stimulates the Jak kinaseSTAT transcription factor pathway, and an ISRE in the Irf5 promoter can bind STAT1 and STAT2, which suggests a possible mechanism for IRF5 expression induced by GM-CSF and IFN-g. Consequently, high expression of IRF5 results in polarization of the macrophage phenotype toward M1.
- nitric oxide (small molecule) up-regulates M1_polarization (phenotype) (indirect).
  Evidence (PMID 24669294): While investigating the factors that regulate macrophage arginine metabolism, Mills and colleagues found that macrophages activated in mouse strains with Th1 and Th2 backgrounds differed qualitatively in their ability to respond to the classic stimuli IFN-γ or lipopolysaccharide (LPS) or both and defined an important metabolic difference in the pathway: M1 macrophages made the toxic nitric oxide (NO), whereas M2 macrophages made the trophic polyamines
- IRF4 (Interferon regulatory factor 4) down-regulates M1_polarization (phenotype) (indirect).
  Evidence (PMID 22378047; Homo sapiens): IL-4-induced c-Myc activity controls a subset of M2-associated genes. IL-4 also induces the M2-polarizing JMJD3-IRF4 axis to inhibit IRF5-mediated M1 polarization.
- KDM6B (Lysine-specific demethylase 6B) down-regulates M1_polarization (phenotype) (indirect).
  Evidence (PMID 22378047; Homo sapiens): IL-4-induced c-Myc activity controls a subset of M2-associated genes. IL-4 also induces the M2-polarizing JMJD3-IRF4 axis to inhibit IRF5-mediated M1 polarization.